Organism: Homo sapiens

Regulation collected from pathway and interaction resources:
- HES5 (Transcription factor HES-5) inhibits [this gene product] [SPIKE; PMID 14757642, 15358736]
- HIC1 (Hypermethylated in cancer 1 protein) acts on [this gene product] [SPIKE; PMID 18347096]
- HUWE1 (E3 ubiquitin-protein ligase HUWE1) inhibits [this gene product] [SIGNOR; PMID 32336296]
- ID1 (DNA-binding protein inhibitor ID-1) inhibits [this gene product] [SPIKE; PMID 16407553]
- ID2 (DNA-binding protein inhibitor ID-2) inhibits [this gene product] [SPIKE; PMID 16407553]
- ID3 (DNA-binding protein inhibitor ID-3) inhibits [this gene product] [SPIKE; PMID 16407553]
- JAK2 (Tyrosine-protein kinase JAK2) activates [this gene product] [SIGNOR, iPTMnet; PMID 29168692]
- NOTCH1 (Neurogenic locus notch homolog protein 1) inhibits [this gene product] [SPIKE; PMID 16283144]
- PROX1 (Prospero homeobox protein 1) inhibits [this gene product] [SPIKE; PMID 18652815]
- SOX2 (Transcription factor SOX-2) activates [this gene product] [SPIKE; PMID 15846349]
- ZIC1 (Zinc finger protein ZIC 1) inhibits [this gene product] [SPIKE; PMID 12642498]
- Signalling regulators without a cited paper, each activates [this gene product]: CDX2 [Wang]
- [this gene product] ([this gene product]) induces transcription of [this gene product] [ExTRI, NTNU.Curated; PMID 12642498, 14757642, 17900924]
- HES1 (Transcription factor HES-1) represses transcription of [this gene product] [ExTRI, GEREDB, NTNU.Curated, Pavlidis2021, SIGNOR; PMID 11023859, 21987298, 30030829]
- HIC1 (Hypermethylated in cancer 1 protein) represses transcription of [this gene product] [ExTRI, GEREDB, NTNU.Curated, TFe, DoRothEA confidence A; PMID 18347096, 18974104, 22315224]
- NEUROD1 (Neurogenic differentiation factor 1) represses transcription of [this gene product] [ExTRI, GEREDB, NTNU.Curated; PMID 19609565, 20661473, 22292060]
- HES5 (Transcription factor HES-5) represses transcription of [this gene product] [Pavlidis2021, SIGNOR; PMID 26932672, 30030829]
- SOX2 (Transcription factor SOX-2) induces transcription of [this gene product] [ExTRI, NTNU.Curated, Pavlidis2021; PMID 22292066, 22340499]
- CDX2 (Homeobox protein CDX-2) induces transcription of [this gene product] [ExTRI, NTNU.Curated; PMID 16831200]
- CTNNB1 (Catenin beta-1) induces transcription of [this gene product] [Pavlidis2021; PMID 19864427]
- EZH2 (Histone-lysine N-methyltransferase EZH2) induces transcription of [this gene product] [ExTRI, NTNU.Curated; PMID 22315224]
- PAX6 (Paired box protein Pax-6) induces transcription of [this gene product] [ExTRI, NTNU.Curated; PMID 17900924]
- SIX1 (Homeobox protein SIX1) induces transcription of [this gene product] [Pavlidis2021; PMID 22340499]
- ZIC1 (Zinc finger protein ZIC 1) represses transcription of [this gene product] [ExTRI, GEREDB, NTNU.Curated; PMID 12642498]
- Phosphorylation at Tyr80 by JAK2 [SIGNOR; PMID 29168692]
- Binding partners, no direction known: SKP2 [SPIKE; PMID 17658230]

Intercellular roles and location: intracellular

Target: ATOH1
Identifier: Q92858
Protein name: Transcription factor ATOH1